Proposed mechanisms of adiponectin-induced growth inhibition of pancreatic cancer
Adiponectin Suppresses Human Pancreatic Cancer Growth through Attenuating the β-Catenin Signaling Pathway. Jinghui Jiang, et al. Int J Biol Sci. 2019;15(2):253-264. PMC6367542, Figure 6

Proposed mechanisms of adiponectin-induced growth inhibition of pancreatic cancer. The binding of adiponectin to its receptors AdipoR1 and AdipoR2 on pancreatic cancer cells inhibits the phosphorylation of GSK-3β, which promotes the degradation of β-catenin via enhancing its phosphorylation. Moreover, the activation of adiponectin signaling suppresses the expression of β-catenin-associated transcription factor TCF7L2 in pancreatic cancer cells. Both of these effects lead to the transcriptional inhibition of β-catenin-targeted genes, such as cyclin D1.In consequence, the proliferation of pancreatic cancer cells is inhibited. AdipoQ, adiponectin.

Candidate Homo sapiens genes, from OCR of the figure and alias matching: ADIPOQ, ADIPOR1, ADIPOR2, GSK3B, CTNNB1, TCF7L2
